Torulene (cpd05520) in ModelSEED biochemistry

formula C40H54, charge 0, mass 534.0; SMILES CC(C)=C/C=C/C(C)=C/C=C/C(C)=C/C=C/C(C)=C/C=C/C=C(C)/C=C/C=C(C)/C=C/C1=C(C)CCCC1(C)C; InChIKey AIBOHNYYKWYQMM-MXBSLTGDSA-N

Synonyms: (3'E)-3',4'-didehydro-beta,psi-carotene; 3',4'-didehydro-beta,psi-carotene

KEGG C08613; MetaCyc CPD-7953; ChEBI 9638

Formed in:
- 3,4-Dehydrolycopene => Torulene (rxn22285, EC 2.5.1.32)
Consumed in:
- O2 + Torulene => 3-Methylbut-2-enal + 4'-Apo-beta,psi-caroten-4'-al (rxn16624, EC 1.13.11.59)
- O2 + Torulene + Donor-H2 <=> H2O + 2 H+ + Acceptor + 4-ketotorulene (rxn24699, EC 1.14.99.-)
- O2 + Torulene => H2O + 4-ketotorulene (rxn41349)